MENG, 2-phytyl-1,4-beta-naphthoquinone methyltransferase (Arabidopsis thaliana)

Lipid-related gene in the LIPID MAPS Proteome Database (LMP009679). Gene ID 838945. UniProt Q3ED65.

Synonyms: F26F24.24; F26F24_24; MENG
Alternate names: 2-phytyl-1,4-beta-naphthoquinone methyltransferase
EC Number: 2.1.1.n12
Summary: Encodes a 2-phytyl-1,4-naphthoquinone methyltransferase that catalyzes the final step in phylloquinone (vitamin K1) biosynthesis.
Catalytic Activity: S-adenosyl-L-methionine + demethylphylloquinone = S-adenosyl-L-homocysteine + phylloquinone. {ECO:0000269 PubMed:17082184}.
Disruption Phenotype: Lack of phylloquinone and reduced growth under normal light. Loss of anthocyanin accumulation under high light. {ECO:0000269 PubMed:17082184}.
Function: Involved in the biosynthesis of phylloquinone (vitamin K1). Methyltransferase required for the conversion of 2-phytyl- 1,4-beta-naphthoquinone to phylloquinone. {ECO:0000269 PubMed:17082184}.
Similarity: Belongs to the class I-like SAM-binding methyltransferase superfamily. UbiE family. {ECO:0000255 PROSITE- ProRule:PRU00940}.
Subcellular Location: Plastid, chloroplast {ECO:0000269 PubMed:17082184}.
KEGG pathways: Biosynthesis of secondary metabolites; Metabolic pathways; Ubiquinone and other terpenoid-quinone biosynthesis
GO function: 2-phytyl-1,4-naphthoquinone methyltransferase activity (IMP)
GO process: phylloquinone biosynthetic process (IMP)
GO component: chloroplast (IDA)
Domains: S-adenosyl-L-methionine-dependent methyltransferase; UbiE/COQ5 methyltransferase; UbiE/COQ5 methyltransferase, conserved site